Regulated operon: sacT
Organism: Bacillus subtilis 168
Source: DBTBS 4.1

Genes
Genes Synonyms Direction Genome position Function COG ID
sacT ipa-47d - 3906142..3906972 COG3711K

Operon evidence: Genome analysis; downstream gene is on the opposite strand
Reference: Presecan E, et al. (1997)

Promoters

No Data

Terminator

Terminator sequence Absolute position Position from stop codon Free energy [kcal/mol] Downstream of
TTTGACTTGCAGGGAGTGATCTCTGGAAGTTTTTTTATTGATCA
     >>>>>>>>>>    <<<<<<<<<<
3906109..3906132
10..33
-12.5
sacT
